# Antisense RNAs
Organism: Homo sapiens
Source: HGNC, mainclass

Members (83):
1. ADAMTSL4-AS1, ADARB2-AS1, ADORA2A-AS1, AQP5-AS1, ARHGAP5-AS1, ARRDC1-AS1, ASB16-AS1, ATP1A1-AS1, B3GALT5-AS1, BAALC-AS2, CACTIN-AS1, CCDC28A-AS1, CD300LD-AS1, CDKN2A-AS1, CELF2-AS1, CIRBP-AS1, CLLU1-AS1, COL5A1-AS1, CSNK1G2-AS1, DHRS4-AS1, DIAPH2-AS1, DIP2C-AS1, DNAJC9-AS1, DOCK8-AS1, EPCIP-AS1, ERCC6L2-AS1, EXOC3-AS1, FAM167A-AS1, FBXL19-AS1, FBXW7-AS1, FER1L6-AS1, FER1L6-AS2, FRMD6-AS1, GAS8-AS1, GDF5-AS1, GSN-AS1, H1-10-AS1, HEXA-AS1, HOXB-AS3, IDI2-AS1, IGF2-AS, IGF2BP2-AS1, IKBKE-AS1, KCNJ5-AS1, KIF25-AS1, KIRREL3-AS3, KLHL30-AS1, KRT10-AS1, KTN1-AS1, MAPKAPK5-AS1
2. MRGPRG-AS1, NEXN-AS1, NTM-AS1, OBSCN-AS1, PAK6-AS1, PAPPA-AS1, PIK3CD-AS1, PKD1L1-AS1, POPDC1-AS1, PSMG3-AS1, PYCARD-AS1, RBM12B-AS1, RHPN1-AS1, RUSC1-AS1, SCP2D1-AS1, SERTAD4-AS1, SHANK2-AS3, SLC67A1-AS, SMAD5-AS1, SPART-AS1, SSBP3-AS1, ST20-AS1, UMODL1-AS1, URB1-AS1, WT1-AS, WWC2-AS2, YWHAH-AS1, ZNF22-AS1, ZNF252P-AS1, ZNF295-AS1, ZNF436-AS1, ZNF503-AS2, ZNF561-AS1